Organisms with evidence: Isochrysis galbana, Homo sapiens, Anemone leveillei
Source: MetaCyc

Reactions in order:
1. malonyl-CoA + linoleoyl-CoA + H+ => (11Z,14Z)-3-oxoicosadienoyl-CoA + CO2 + coenzyme A (EC 2.3.1.199)
   enzyme: 3-oxo-(11Z,14Z)-icosa-11,14-dienoyl-CoA synthase [Isochrysis galbana], encoded by ASE1 (Q8W213), ASE2 (D3YQ70)
   enzyme: (11Z,14Z)-3-oxoicosadienoyl-CoA synthase [Homo sapiens], encoded by ELOVL7 (A1L3X0); located in endoplasmic reticulum membrane, endoplasmic reticulum
2. (11Z,14Z)-3-oxoicosadienoyl-CoA + NADPH + H+ => (3R,11Z,14Z)-3-hydroxyicosadienoyl-CoA + NADP+ (EC 1.1.1.330)
   no enzyme is linked to this step in the database
3. (3R,11Z,14Z)-3-hydroxyicosadienoyl-CoA => (2E,11Z,14Z)-icosatrienoyl-CoA + H2O (EC 4.2.1.134)
   enzyme: enoyl-CoA hydratase (peroxisomal multifunctional enzyme type 2), gene not recorded
4. (2E,11Z,14Z)-icosatrienoyl-CoA + NADPH + H+ => (11Z,14Z)-icosadienoyl-CoA + NADP+ (EC 1.3.1.93)
   no enzyme is linked to this step in the database
5. (11Z,14Z)-icosadienoyl-CoA + oxygen + 2 ferrocytochrome b5 + 2 H+ => sciadonoyl-CoA + 2 H2O + 2 ferricytochrome b5 (EC 1.14.19.37)
   enzyme: (11Z,14Z)-icosa-11,14-dienoyl-CoA 5-desaturase, gene not recorded (protein acyl-CoA 5-desaturase)
   enzyme: (11Z,14Z)-icosa-11,14-dienoyl-CoA 5-desaturase [Anemone leveillei], encoded by AL10, AL21

Genes (5): ASE1, ASE2, ELOVL7, AL10, AL21

This is the pathway sciadonate biosynthesis

Identifier: PWY-6598
Synonyms: sciadonate biosynthesis,5,11,14-eicosatrienoic acid biosynthesis,5,11,14-eicosatrienoate biosynthesis; sciadonic acid biosynthesis
Pathway class: Polyunsaturated Fatty Acid Biosynthesis
Expected taxonomic range: cellular organisms
Expected taxonomic range: cellular organisms
